FURIN (furin, paired basic amino acid cleaving enzyme)
Homo sapiens, PhosphoSitePlus regulatory sites

Protein type: Cell surface; EC 3.4.21.75; Membrane protein, integral; Protease; Vesicle
UniProt: P09958

Modified sites with a known effect (2):
- S773 phosphorylation: AWQEECPsDSEEDEG | function: intracellular localization | note: retrieval to the trans-Golgi network | PMID 8846780
- S775 phosphorylation: QEECPSDsEEDEGRG | function: intracellular localization | note: retrieval to the trans-Golgi network | PMID 8846780
